# Sennidin D
KEGG compound C22593

## Properties
Formula: C30H20O9
Exact mass: 524.1107
Mol weight: 524.47

## Classification
Dietary phytochemicals [br08012.html] > Other phytochemicals

## Cross-references
PubChem: 497619952
